This interesting cluster occurs in a wide range of gram-positive organisms.
It connects Ribosomal protein L28P with a number of partially (or poorly) characterized proteins.

R1R2R3R4R5R6R7R8

These are the curators' notes on the SEED subsystem A Gram-positive cluster that relates ribosomal protein L28P to a set of uncharacterized proteins.